(2S)-[(R)-hydroxy(phenyl)methyl]-succinyl-CoA dehydrogenase BbsC subunit
KEGG ortholog K07547
Symbol: bbsC
EC: 1.1.1.429

## Reactions catalysed
- (2S)-[(R)-Hydroxy(phenyl)methyl]succinyl-CoA + NAD+ <=> (S)-2-Benzoylsuccinyl-CoA + NADH + H+ (R05575)

## Pathways
- Toluene degradation (map00623)
- Metabolic pathways (map01100)
- Microbial metabolism in diverse environments (map01120)
- Degradation of aromatic compounds (map01220)

## Modules
- Toluene degradation, anaerobic, toluene => benzoyl-CoA (M00418)

## Functional classification
- Enzymes > 1. Oxidoreductases > 1.1  Acting on the CH-OH group of donors > 1.1.1  With NAD+ or NADP+ as acceptor > 1.1.1.429  (2S)-[(R)-hydroxy(phenyl)methyl]succinyl-CoA dehydrogenase

## References
- Leuthner B and Heider J. Anaerobic toluene catabolism of Thauera aromatica: the bbs operon codes for enzymes of beta oxidation of the intermediate benzylsuccinate. J Bacteriol 182:272-7 (2000) doi:10.1128/JB.182.2.272-277.2000
- von Horsten S et al. Inactive pseudoenzyme subunits in heterotetrameric BbsCD, a novel short-chain alcohol dehydrogenase involved in anaerobic toluene degradation. FEBS J 289:1023-1042 (2022) doi:10.1111/febs.16216
